HRAS: innate immunity interactions
Curated in InnateDB. Organism: Homo sapiens.

ARAF interacts with HRAS (physical association). two hybrid, PMID 10545207; two hybrid, PMID 12620389; isothermal titration calorimetry, PMID 24441586
BRAF physically interacts with HRAS (physical interaction). two hybrid, PMID 10545207; anti tag coimmunoprecipitation, kidney cell line, PMID 16803888; two hybrid, PMID 8668348; two hybrid, PMID 9154803; pull down, PMID 7706312; nuclear magnetic resonance, PMID 24441586
Complex of 3 interactors (physical association). affinity chromatography technology, PMID 7969158
Complex of 3 interactors (physical association). anti tag coimmunoprecipitation, kidney cell line, PMID 10783161
Complex of 3 interactors (physical association). bioluminescence resonance energy transfer, epithelial cell, embryonic kidney cell line, PMID 23250758
HRAS interacts with Rasgef1b (physical association). anti tag coimmunoprecipitation, epithelial cell, embryonic kidney cell line, PMID 20090772
HRAS physically interacts with Braf (physical interaction). affinity chromatography technology, PMID 7706312
HRAS physically interacts with DGKZ (physical interaction). anti tag coimmunoprecipitation, kidney cell line, PMID 11257115
HRAS physically interacts with ERBB2IP (physical interaction). anti tag coimmunoprecipitation, kidney cell line, PMID 12379659; coimmunoprecipitation, epithelial cell, breast adenocarcinoma cell line, PMID 12379659
HRAS physically interacts with GPSM2 (physical interaction). anti tag coimmunoprecipitation, kidney cell line, PMID 12748287
HRAS physically interacts with IRAK1 (physical interaction). coimmunoprecipitation, epithelial cell, cervical cancer cell line, PMID 11744690; anti tag coimmunoprecipitation, epithelial cell, cervical cancer cell line, PMID 11744690
HRAS physically interacts with IRAK2 (physical interaction). coimmunoprecipitation, epithelial cell, cervical cancer cell line, PMID 11744690; anti tag coimmunoprecipitation, epithelial cell, cervical cancer cell line, PMID 11744690
HRAS physically interacts with Ikzf3 (physical interaction). two hybrid, PMID 10369681; gst pull down, PMID 10369681
HRAS physically interacts with MAP3K7 (physical interaction). anti tag coimmunoprecipitation, epithelial cell, cervical cancer cell line, PMID 11744690
HRAS physically interacts with MLLT4 (physical interaction). two hybrid, PMID 10922060; two hybrid, PMID 10545207; pull down, PMID 10334923
HRAS physically interacts with PIK3CA (physical interaction). gst pull down, PMID 9150145; gst pull down, PMID 9113989; pull down, PMID 8665852; pull down, PMID 14724584; two hybrid, PMID 10783161
HRAS physically interacts with PIK3CD (physical interaction). gst pull down, PMID 9113989; two hybrid, PMID 10545207; two hybrid, PMID 10922060
HRAS physically interacts with PIK3CG (physical interaction). two hybrid, PMID 10922060; x-ray crystallography, PMID 11136978
HRAS physically interacts with PLCE1 (physical interaction). affinity chromatography technology, PMID 11022048; anti tag coimmunoprecipitation, fibroblast, kidney, PMID 11022048
HRAS physically interacts with RAF1 (physical interaction). pull down, PMID 8332195; pull down, PMID 8332187; anti tag coimmunoprecipitation, kidney cell line, PMID 12379659; coimmunoprecipitation, epithelial cell, breast adenocarcinoma cell line, PMID 12379659; two hybrid, PMID 10922060; two hybrid, PMID 10783161; two hybrid, PMID 10545207; coimmunoprecipitation, epithelial cell, cervical cancer cell line, PMID 16041367; gst pull down, PMID 12391160; anti tag coimmunoprecipitation, fibroblast, kidney, PMID 11733498; molecular sieving, PMID 18073111; coimmunoprecipitation, PMID 9261098; pull down, PMID 19222999; pull down, PMID 8530446; pull down, PMID 9150145; two hybrid, PMID 8628317; two hybrid, PMID 10369681; pull down, PMID 15031288; two hybrid, PMID 14654780; two hybrid, PMID 9154803; two hybrid, PMID 12620389; pull down, PMID 14724584; pull down, PMID 9154803; pull down, PMID 10783161; two hybrid, PMID 9523700; two hybrid, PMID 7862125; pull down, PMID 7969158; affinity chromatography technology, PMID 7523381; affinity chromatography technology, PMID 15664191; affinity chromatography technology, PMID 11585923; fluorescent resonance energy transfer, PMID 20080631; pull down, PMID 20133694; fluorescent resonance energy transfer, PMID 15705808
HRAS physically interacts with RALGDS (physical interaction). gst pull down, PMID 9150145; two hybrid, PMID 10783161; two hybrid, PMID 10545207; two hybrid, PMID 10922060; two hybrid, PMID 20936779; two hybrid, PMID 7809086; pull down, PMID 9150145; two hybrid, PMID 9038168; pull down, PMID 7809086; two hybrid, PMID 15031288; two hybrid, PMID 9154803; two hybrid, PMID 7972015; pull down, PMID 7972015; affinity chromatography technology, PMID 9516482; nuclear magnetic resonance, PMID 24441586
HRAS physically interacts with RAP1GDS1 (physical interaction). gst pull down, PMID 11948427; anti tag coimmunoprecipitation, kidney cell line, PMID 11948427; two hybrid, PMID 11948427; pull down, PMID 11948427
HRAS physically interacts with RASIP1 (physical interaction). two hybrid, PMID 15031288; gst pull down, PMID 15031288; anti tag coimmunoprecipitation, fibroblast, PMID 15031288; pull down, PMID 15031288
HRAS physically interacts with RASSF2 (physical interaction). anti tag coimmunoprecipitation, kidney cell line, PMID 12732644
HRAS physically interacts with RHOD (physical interaction). coimmunoprecipitation, endothelial cell, umbilical vein endothelial cell line, PMID 15187129
HRAS physically interacts with RIN1 (physical interaction). two hybrid, PMID 10545207; gst pull down, PMID 11784866; surface plasmon resonance, PMID 11784866; biochemical, PMID 9144171; two hybrid, PMID 15031288; two hybrid, PMID 7862125; pull down, PMID 7862125; nuclear magnetic resonance, PMID 24441586
HRAS physically interacts with RLF (physical interaction). two hybrid, PMID 10545207; gst pull down, PMID 10545207
HRAS physically interacts with Raf1 (physical interaction). two hybrid, PMID 10369681; affinity chromatography technology, PMID 7969158
HRAS physically interacts with Rap1gds1 (physical interaction). gst pull down, brain, PMID 11948427
HRAS physically interacts with TLR2 (physical interaction). coimmunoprecipitation, macrophage, ascites, PMID 15007072
HRAS physically interacts with TRAF6 (physical interaction). anti tag coimmunoprecipitation, epithelial cell, cervical cancer cell line, PMID 11744690
HRAS physically interacts with TTC1 (physical interaction). anti tag coimmunoprecipitation, kidney cell line, PMID 12748287
HRAS physically interacts with Tlr2 (physical interaction). anti tag coimmunoprecipitation, macrophage, ascites, PMID 15496409
IKZF3 physically interacts with HRAS (physical interaction). coimmunoprecipitation, T cell, lymphoid cell line, PMID 10369681; two hybrid, PMID 10369681; pull down, PMID 10369681
ITSN1 physically interacts with HRAS (physical interaction). fluorescent resonance energy transfer, PMID 12970366; coimmunoprecipitation, PMID 12970366
NF1 physically interacts with HRAS (physical interaction). two hybrid, PMID 8628317
PDE6D physically interacts with HRAS (physical interaction). two hybrid, PMID 11980706; two hybrid, PMID 11786539
Phosphorylation of VAV1 by HRAS (phosphorylation; HRAS as enzyme, VAV1 as enzyme target). protein kinase assay, PMID 8554611
RGL2 physically interacts with HRAS (physical interaction). two hybrid, PMID 8939933; two hybrid, PMID 20936779; pull down, PMID 8939933; two hybrid, PMID 15031288
RGS14 interacts with HRAS (physical association). bioluminescence resonance energy transfer, epithelial cell, embryonic kidney cell line, PMID 23250758
SHOC2 physically interacts with HRAS (physical interaction). two hybrid, PMID 10783161; anti tag coimmunoprecipitation, kidney cell line, PMID 10783161; anti tag coimmunoprecipitation, kidney cell line, PMID 16301319; pull down, PMID 10783161
TIAM1 physically interacts with HRAS (physical interaction). anti tag coimmunoprecipitation, kidney cell line, PMID 12134164